Caption: PHB synthesis pathway of R. eutropha and regulatory circuits. In the three-step PHB synthesis pathway, two acetyl-CoA molecules are coupled to form acetoacetyl-CoA in a condensation reaction catalysed by β-ketothiolase. The β-ketothiolase is negatively regulated by the product coenzyme A (HSCoA), which is also a product when acetyl-CoA enters the TCA cycle under nonlimited conditions. The product is subsequently and stereoselectively reduced to (R)-3-hydroxybutyryl-CoA in a reaction catalysed by NADPH-dependent acetoacetyl-CoA reductase. High concentration of NADPH and NADH inhibits the citrate synthase of the TCA cycle, which ensures the availability of acetyl-CoA for the β-ketothiolase. Finally, PHB is synthesized by polymerization of (R)-3-hydroxybutyryl-CoA molecules by the PHB synthase. Hatched arrows indicate negative regulatory effects. Reprinted with permission from Kessler and Witholt [], Copyright (2001), Elsevier.
Paper: Advances in the Applications of Polyhydroxyalkanoate Nanoparticles for Novel Drug Delivery System. Anupama Shrivastav, et al. Biomed Res Int. 2013;2013:581684. PMC3741897, F2
Pathway figure: PHB synthesis pathway of R
